# FACT complex, UV-activated

Organism: Homo sapiens
Source: CORUM
Purification: molecular sieving
Reference: PMID 11239457

In vitro studies show that FACT alters the specificity of CK2 in the complex such that it selectively phosphorylates p53. Phosphorylation by the kinase complex enhances p53 activity.

Subunits (5):
- CSNK2A2 (casein kinase 2 alpha 2): Casein kinase II subunit alpha'
- CSNK2B (casein kinase 2 beta): Casein kinase II subunit beta
- SUPT16H (SPT16 homolog, facilitates chromatin remodeling subunit): FACT complex subunit SPT16
- SSRP1 (structure specific recognition protein 1): FACT complex subunit SSRP1
- CSNK2A1 (casein kinase 2 alpha 1): Casein kinase II subunit alpha

Synonyms: p53 Ser-392 kinase complex
Functions: nucleus; protein phosphorylation; DNA damage response; response to radiation
